Degradation of beta catenin

Organism: Homo sapiens
Source: NCI-Nature Pathway Interaction Database betacatenin_deg_pathway

Steps (the source gives no order; links and order are inferred where one step's product is used by another):

(1) Complex assembly
Reaction: Axin1/APC + beta catenin (CTNNB1) {O4'-phospho-L-tyrosine at 654} + beta catenin (CTNNB1) => beta catenin (CTNNB1) {O4'-phospho-L-tyrosine at 654} + Axin1/APC/beta catenin
Location: cytoplasm
Where:
  Axin1/APC = complex of Axin1, APC
  Axin1/APC/beta catenin = complex of Axin1, beta catenin (CTNNB1), APC
Evidence (PubMed): 12640114, 17318191
Next: step 2, step 3, step 4

(2)
Reaction: Axin1/APC/beta catenin => Axin1/APC//beta catenin
Location: cytoplasm
Catalyst: CK1 epsilon-CK1 delta-CK1 alpha
Negative regulators: WNT3A/LRP6/FZD5/DVL {active, form 1} [integral to membrane]
Where:
  Axin1/APC//beta catenin = complex of beta catenin (CTNNB1) {O-phospho-L-serine at 45}, Axin1, APC
  CK1 epsilon-CK1 delta-CK1 alpha = any of CK1 epsilon (CSNK1E), CK1 alpha (CSNK1A1), CK1 delta (CSNK1D)
  WNT3A/LRP6/FZD5/DVL {active, form 1} = complex of WNT3A {S-palmitoyl-L-cysteine at 77, N4-glycosyl-L-asparagine at 87, O-palmitoyl-L-serine at 209, N4-glycosyl-L-asparagine at 298}, DVL, LRP6 {O-phospho-L-threonine at 1479, O-phospho-L-serine at 1490}, FZD5
  DVL = any of DVL3, DVL1, DVL2
Evidence (PubMed): 9312064, 10488109, 12000790, 14966280, 10023673, 9482734
Next: step 5

(3)
Reaction: Axin1/APC/beta catenin => Axin1/APC//beta catenin
Location: cytoplasm
Catalyst: CK1 epsilon-CK1 delta-CK1 alpha
Negative regulators: WNT3A/LRP6/FZD5 {active, form 2} [integral to membrane]
Where:
  WNT3A/LRP6/FZD5 {active, form 2} = complex of LRP6 {O-phospho-L-serine at 1490, O-phospho-L-threonine at 1493}, WNT3A {S-palmitoyl-L-cysteine at 77, N4-glycosyl-L-asparagine at 87, O-palmitoyl-L-serine at 209, N4-glycosyl-L-asparagine at 298}, FZD5
Evidence (PubMed): 9312064, 10488109, 12000790, 14966280, 10023673, 9482734
Next: step 5

(4)
Reaction: Axin1/APC/beta catenin => Axin1/APC//beta catenin
Location: cytoplasm
Catalyst: CK1 epsilon-CK1 delta-CK1 alpha
Negative regulators: WNT3A/LRP6/FZD5/DVL/Axin1/GSK3 {active, form 3} [signalosome]
Where:
  WNT3A/LRP6/FZD5/DVL/Axin1/GSK3 {active, form 3} = complex of LRP6 {O-phospho-L-serine at 1490, O-phospho-L-threonine at 1493}, GSK3 {active}, Axin1, WNT3A {S-palmitoyl-L-cysteine at 77, N4-glycosyl-L-asparagine at 87, O-palmitoyl-L-serine at 209, N4-glycosyl-L-asparagine at 298}, DVL, FZD5
  GSK3 {active} = any of GSK3beta, GSK3alpha
Evidence (PubMed): 9312064, 10488109, 12000790, 14966280, 10023673, 9482734
Next: step 5

(5) Complex assembly
Reaction: GSK3 + Axin1/APC//beta catenin [cytoplasm] => Axin1/APC//beta catenin/GSK3 [cytoplasm]
Where:
  GSK3 = any of GSK3beta, GSK3alpha
  Axin1/APC//beta catenin/GSK3 = complex of beta catenin (CTNNB1) {O-phospho-L-serine at 45}, GSK3 {active}, Axin1, APC
Evidence (PubMed): 9312064, 10488109, 12000790, 14966280, 10023673, 9482734
Next: step 6

(6)
Reaction: Axin1/APC//beta catenin/GSK3 => Axin1/APC/GSK3/beta catenin {form 1}
Location: cytoplasm
Where:
  Axin1/APC/GSK3/beta catenin {form 1} = complex of GSK3 {active}, beta catenin (CTNNB1) {O-phospho-L-serine at 33, O-phospho-L-serine at 37, O-phospho-L-threonine at 41, O-phospho-L-serine at 45}, Axin1, APC {phosphorylated residue}
Evidence (PubMed): 9312064, 10488109, 12000790, 14966280, 10023673, 9482734
Next: step 7

(7) Complex assembly
Reaction: Axin1/APC/GSK3/beta catenin {form 1} [cytoplasm] => APC/beta catenin + Axin1/GSK3 [cytoplasm]
Where:
  APC/beta catenin = complex of beta catenin (CTNNB1) {O-phospho-L-serine at 33, O-phospho-L-serine at 37, O-phospho-L-threonine at 41, O-phospho-L-serine at 45}, APC {phosphorylated residue}
  Axin1/GSK3 = complex of GSK3, Axin1
Evidence (PubMed): 19061640, 16303557, 15327768, 11834740, 10684251, 10421629, 10196136, 12554650
Next: step 9

(8) Complex assembly
Reaction: Axin2/APC/GSK3/beta catenin [cytoplasm] => Axin2/GSK3 [cytoplasm] + APC/beta catenin
Where:
  Axin2/APC/GSK3/beta catenin = complex of GSK3 {active}, beta catenin (CTNNB1) {O-phospho-L-serine at 33, O-phospho-L-serine at 37, O-phospho-L-threonine at 41, O-phospho-L-serine at 45}, APC {phosphorylated residue}, Axin2
  Axin2/GSK3 = complex of GSK3, Axin2
Evidence (PubMed): 9554852, 9566905, 16303557
Next: step 9

(9) Complex assembly
Reaction: APC/beta catenin => beta catenin (CTNNB1) {ubiquitinylated lysine at 19, O-phospho-L-serine at 33, O-phospho-L-serine at 37, O-phospho-L-threonine at 41, O-phospho-L-serine at 45} [cytoplasm] + APC
Catalyst: SCF
Where:
  SCF = complex of SKP1, CUL1, beta TrCP1 (BTRC)
Evidence (PubMed): 16849322, 10228155, 19061640, 10074433, 18929646

Participating genes (18): APC, AXIN1, AXIN2, BTRC, CSNK1A1, CSNK1D, CSNK1E, CTNNB1, CUL1, DVL1, DVL2, DVL3, FZD5, GSK3A, GSK3B, LRP6, SKP1, WNT3A